FEC protocol
Homo sapiens, Comparative Toxicogenomics Database, MeSH C052498

FEC protocol results in increased expression of protein:
- IFNG, IL2, IL4 (PMID 18488220)
- KRT18 (PMID 17545523)

Interactions in context:
- ERBB2 protein promotes the reaction [TOP2A protein results in increased susceptibility to FEC protocol] (PMID 16682728)
- [FEC protocol co-treated with Celecoxib] results in decreased expression of MKI67 protein (PMID 16507397)
- [FEC protocol co-treated with Celecoxib] results in decreased expression of PTGS2 protein (PMID 16507397)
- [FEC protocol co-treated with Celecoxib] results in decreased expression of TP53 protein (PMID 16507397)
- [FEC protocol co-treated with Docetaxel] results in increased expression of TYMP protein (PMID 15150550)
